How to Turn On an Ancient Metabolic Enzyme? Add Insulin and Deacetylate
How to Turn On an Ancient Metabolic Enzyme? Add Insulin and Deacetylate. Richard Robinson. PLoS Biol. 2015 Sep;13(9):e1002244. PMC4565673, F1

The new study by Wang et al. addresses an interesting and timely question about the control of glycolytic flux by insulin and mTOR pathway via HDAC3-mediated PGK1 deacetylation. Image credit: Shiwen Wang.

Automatic matches of the figure's words to Homo sapiens gene names (unchecked): PGK1, MTOR, HDAC3
